Reactions with no subsystem in Corynebacterium striatum (part 6 of 7)
Subsystem of iCstr1197FB23 (BioModels MODEL2304270003), a genome-scale metabolic model of Corynebacterium striatum. It holds 966 reactions and 412 genes.

- N-Acetyl-D-glucosamine(anhydrous)N-Acetylmuramyl-tetrapeptide + H2O -> L-alanine-D-glutamate-meso-2,6-diaminoheptanedioate-D-alanine + N-Acetyl-D-glucosamine(anhydrous)N-Acetylmuramic acid in the default. N-Acetyl-D-glucosamine(anhydrous)N-Acetylmuramyl-tetrapeptide amidase (periplasm), no gene assigned. MetaNetX MNXR95546.
- Two linked disacharide pentapeptide murein units (uncrosslinked, middle of chain) -> D-Alanyl-D-alanine + Two disacharide linked murein units, pentapeptide corsslinked tripeptide (A2pm->A2pm) (middle of chain) in the default. Murein crosslinking transpeptidase 1B:(A2pm->A2pm) (periplasm), encoded by I6J27_07940 or I6J27_02010 or I6J27_03070. MetaNetX MNXR143204.
- H2O + Two disacharide linked murein units, pentapeptide corsslinked tripeptide (A2pm->A2pm) (middle of chain) -> Two linked disacharide pentapeptide and tripeptide murein units (uncrosslinked, middle of chain) in the default. Murein L,D-endopeptidase (murein5px3p) (periplasm), encoded by I6J27_12000. MetaNetX MNXR143243.
- H2O + Two linked disacharide pentapeptide and tripeptide murein units (uncrosslinked, middle of chain) -> D-Alanine + Two linked disacharide tetrapeptide and tripeptide murein units (uncrosslinked, middle of chain) in the default. Murein D,D-carboxypeptidase (murein5p3p) (periplasm) (EC 3.4.16.4), no gene assigned. MetaNetX MNXR143209.
- H+ + NADH + Ubiquinone-8 -> NAD+ + Ubiquinol-8 in the default. NADH dehydrogenase (ubiquinone-8 ), encoded by I6J27_09445. Rhea 29107, 29108; MetaNetX MNXR101872.
- H2O + NADH -> (R)-NADHX in the default. NADH hydratase, spontaneous (no gene).
- Adenosine 5'-(3-{5-[(2S)-5-carbamoyl-2-hydroxy-3,4-dihydropyridin-1-yl]-5-deoxy-?-D-ribofuranosyl} dihydrogen diphosphate) <-> (R)-NADHX in the default. NADHX epimerase, encoded by I6J27_03800.
- Hydrogen peroxide + H+ + NADH -> 2 H2O + NAD+ in the default. NADH peroxidase (EC 1.11.1.1), encoded by I6J27_08335. Rhea 18509, 18510; KEGG R00090; MetaNetX MNXR101879.
- ADP + Adenosine 5'-(3-{5-[(2S)-5-carbamoyl-2-hydroxy-3,4-dihydropyridin-1-yl]-5-deoxy-?-D-ribofuranosyl} dihydrogen diphosphate) -> AMP + H+ + NADH + Phosphate in the default. NADHX dehydratase, encoded by I6J27_03800.
- H2O + NADPH -> (R)-NADPHX in the default. NADPH hydratase, spontaneous (no gene).
- (R)-NADPHX <-> (S)-NADPHX in the default. NADPHX epimerase, encoded by I6J27_03800.
- ADP + (S)-NADPHX -> AMP + H+ + NADPH + Phosphate in the default. NADPHX dehydratase, encoded by I6J27_03800.
- H+ + NADPH + Ubiquinone-8 -> NADP+ + Ubiquinol-8 in the default. NADPH Quinone Reductase (Ubiquinone-8), encoded by I6J27_09800. Rhea 29111, 29112; MetaNetX MNXR101891.
- ATP + H2O + Sodium -> ADP + H+ + Sodium + Phosphate in the default. NAabc, encoded by I6J27_02800.
- ATP + H2O + Sodium -> ADP + H+ + Sodium + Phosphate in the default. Sodium transport out via ABC system (EC 3.6.3.15, 3.6.3.7), encoded by I6J27_04750. Rhea 14633, 14634; MetaNetX MNXR101802.
- Sodium (na1_e) -> Sodium (na1_c) in the default. Sodium transport (uniport), encoded by I6J27_02165. Rhea 34963, 34964; MetaNetX MNXR101804.
- H+ (h_e) + Sodium (na1_c) -> H+ (h_c) + Sodium (na1_e) in the default. Sodium proton antiporter  HNA is 11, encoded by I6J27_07705 or I6J27_04485 or I6J27_04805 or I6J27_04820 or I6J27_04825. Rhea 29419, 29420; MetaNetX MNXR101803.
- 3 H+ (h_p) + 2 Sodium (na1_c) -> 3 H+ (h_c) + 2 Sodium (na1_p) in the default. Sodium proton antiporter (H:NA is 1.5) (periplasm), no gene assigned. Rhea 29247, 29248; MetaNetX MNXR101914.
- 2 H+ (h_e) + Sodium (na1_c) -> 2 H+ (h_c) + Sodium (na1_e) in the default. Sodium proton antiporter (H:NA is 2), encoded by I6J27_04825 or (I6J27_07705 and I6J27_07710 and I6J27_04805). Rhea 29251, 29252; MetaNetX MNXR101915.
- H+ + Ammonia <-> Ammonium in the default. Ammomnium proton dissociation, spontaneous (no gene). MetaNetX MNXR101948.
- Ammonium (nh4_e) <-> Ammonium (nh4_c) in the default. Ammonia reversible transport, encoded by I6J27_07735. Rhea 28747, 28748; MetaNetX MNXR101950.
- Ammonium (nh4_e) <-> Ammonium (nh4_p) in the default. Ammonia transport via diffusion (extracellular to periplasm), spontaneous (no gene). Rhea 28747, 28748; MetaNetX MNXR101950.
- Ammonium (nh4_p) <-> Ammonium (nh4_c) in the default. Ammonia reversible transport (periplasm), spontaneous (no gene). Rhea 28747, 28748; MetaNetX MNXR101950.
- ATP + H2O + Nickel -> ADP + H+ + Nickel + Phosphate in the default. Nickel transport via ABC system (EC 3.6.3.24), encoded by I6J27_12360 or (I6J27_05905 and I6J27_06475). Rhea 15557, 15558; MetaNetX MNXR101959.
- Ethanolamine + Reduced FMN + O2 -> Acetaldehyde + FMN C17H19N4O9P + Nitrite + 4 H+ in the default. Nitronate Monooxygenase, encoded by I6J27_11635.
- Nitrate (no3_e) <-> Nitrate (no3_p) in the default. Nitrate transport via diffusion (extracellular to periplasm), no gene assigned. Rhea 34923, 34924; MetaNetX MNXR101992.
- H+ + NADH + O2 -> Hydrogen peroxide + NAD+ in the default. NADH oxidase (EC 1.6.3.1, 1.6.3.3), encoded by I6J27_13030. Rhea 11264, 11265; KEGG R07171; MetaNetX MNXR102010.
- Nitric oxide (no_e) <-> Nitric oxide (no_c) in the default. NO transport (diffusion), no gene assigned. MetaNetX MNXR101998.
- Nitric oxide (no_p) <-> Nitric oxide (no_c) in the default. NO transport (diffusion), spontaneous (no gene). MetaNetX MNXR101998.
- O-Succinylbenzoyl-CoA -> CoA + 1,4-Dihydroxy-2-naphthoate in the default. Naphthoate synthase (EC 4.1.3.36), encoded by I6J27_00755 or I6J27_03695. Rhea 15525, 15526; KEGG R04150; MetaNetX MNXR102012.
- 1,4-Dihydroxy-2-naphthoate + All-trans-Octaprenyl diphosphate -> 2-Demethylmenaquinone 8 + CO2 + 2 H+ + Diphosphate in the default. 1,4-dihydroxy-2-naphthoate octaprenyltransferase, encoded by I6J27_00800. MetaNetX MNXR97406.
- 2-Demethylmenaquinone 8 + S-Adenosyl-L-methionine + H+ -> S-Adenosyl-L-homocysteine + Menaquinol 8 in the default. S-adenosylmethione:2-demthylmenaquinone methyltransferase (menaquinone 8), encoded by I6J27_00715. MetaNetX MNXR95822.
- 2-Demethylmenaquinone 8 + S-Adenosyl-L-methionine -> S-Adenosyl-L-homocysteine + H+ + Menaquinone 8 in the default. S-adenosylmethione:2-demethylmenaquinone methyltransferase, encoded by I6J27_09025 or I6J27_00715. MetaNetX MNXR95823.
- DATP + H2O -> DAMP + H+ + Diphosphate in the default. Nucleoside triphosphate pyrophosphorylase (datp) (EC 3.6.1.19, 3.6.1.9), encoded by I6J27_07035 or I6J27_11520. Rhea 28334, 28335; MetaNetX MNXR97173.
- GTP + H2O -> Guanosine + Inorganic triphosphate in the default. Nucleoside triphosphate tripolyhydrolase, encoded by I6J27_06715. Rhea 30559, 30560; MetaNetX MNXR102058.
- Guanosine + Phosphate -> Guanine + Alpha-D-Ribose 1-phosphate in the default. Purine-nucleoside phosphorylase (Guanosine), encoded by I6J27_06850.
- AMP + Inorganic triphosphate <-> ADP + Diphosphate in the default. Adenylate kinase (Inorganic triphosphate) (EC 2.7.4.3), encoded by I6J27_00235. MetaNetX MNXR95451.
- H2O + Inorganic triphosphate -> H+ + Phosphate + Diphosphate in the default. Inorganic triphosphatase (EC 3.6.1.25), encoded by I6J27_00985. Rhea 14157, 14158; KEGG R00138; MetaNetX MNXR103069.
- O2 (o2_e) <-> O2 (o2_p) in the default. Oxygen transport via diffusion (extracellular to periplasm), spontaneous (no gene). MetaNetX MNXR102090.
- O2 (o2_p) <-> O2 (o2_c) in the default. O2 transport via diffusion (periplasm), spontaneous (no gene). MetaNetX MNXR102090.
- Octanoate (n-C8:0) (octa_e) <-> Octanoate (n-C8:0) (octa_p) in the default. Octanoate transport via diffusion (extracellular to periplasm), no gene assigned. Rhea 29759, 29760; MetaNetX MNXR99126.
- ATP + CoA + H+ + Octanoate (n-C8:0) -> AMP + H+ + Octanoyl-CoA (n-C8:0CoA) + Diphosphate in the default. Fatty-acid-CoA ligase (octanoate transport via vectoral Co-A coupling), encoded by I6J27_01040 or I6J27_01055. Rhea 51824, 51825; MetaNetX MNXR99206.
- NAD+ + Octanoyl-CoA (n-C8:0CoA) <-> H+ + NADH + Trans-Oct-2-enoyl-CoA in the default. Acyl-CoA dehydrogenase (octanoyl-CoA) (EC 1.3.99.3), no gene assigned. MetaNetX MNXR95310.
- H2O + Octanoyl-CoA (n-C8:0CoA) -> CoA + H+ + Octanoate (n-C8:0) in the default. Fatty-acid-CoA thioesterase (octanoate), encoded by I6J27_08755. Rhea 30143, 30144; MetaNetX MNXR99140.
- 2 Oxoadipate + CoA + NAD+ -> CO2 + Glutaryl-CoA mitochondria + NADH in the default. ODH2E, no gene assigned.
- (S)-3-Methyl-2-oxopentanoate + CoA + 4 H+ + NAD+ -> CO2 + 2-methylbutanoyl-CoA + NADH in the default. OIVD2E, no gene assigned.
- FAD + 2-methylbutanoyl-CoA -> Trans-2-Methylbut-2-enoyl-CoA + FADH2 + 6 H+ in the default. MB2CFO, no gene assigned.
- 5-Carboxy-2-oxohept-3-enedioate + H+ -> 2-Hydroxyhepta-2-4-dienedioate + CO2 in the default. OPET decarboxylase, encoded by I6J27_03455. MetaNetX MNXR142617.
- 2-Hydroxyhepta-2-4-dienedioate + H2O -> 4-Hydroxy-2-ketopimelate in the default. 2hh24dd hydratase, encoded by I6J27_03475. MetaNetX MNXR94799.
- 4-Hydroxy-2-ketopimelate -> Pyruvate + Succinic semialdehyde in the default. 4h2kpi Lyase (EC 4.1.2.52), encoded by I6J27_03480. Rhea 25788, 25789; KEGG R01645; MetaNetX MNXR95000.
- 2-Hydroxyhepta-2-4-dienedioate + H2O -> 2,4-Dihydroxyhept-2-enedioate in the default. 2hh24dd hydratase, encoded by I6J27_03475. MetaNetX MNXR137939.
- 2-Hydroxyhepta-2-4-dienedioate <-> 2-Oxohept-3-ene-1,7-dioate in the default. 2-hydroxyhepta-2,4-diene-1,7-dioate isomerase, encoded by I6J27_03455. MetaNetX MNXR143163.
- 5-Carboxy-2-oxohept-3-enedioate + H+ -> 2-Hydroxyhepta-2-4-dienedioate + CO2 in the default. 5 carboxy 2 oxohept 3 enedioate decarboxylation, encoded by I6J27_03455. MetaNetX MNXR142617.
- H+ + NADPH + O2 + Phenylacetyl-CoA -> H2O + NADP+ + Ring 1,2-epoxyphenylacetyl-CoA in the default. Ring 1,2-phenylacetyl-CoA epoxidase (NADPH), encoded by (I6J27_03710 and I6J27_03715 and I6J27_03725 and I6J27_03730) or (I6J27_03710 and I6J27_03715 and I6J27_03720 and I6J27_03725 and I6J27_03730). MetaNetX MNXR102314.
- Ring 1,2-epoxyphenylacetyl-CoA <-> 2-oxepin-2(3H)-ylideneacetyl-CoA in the default. Ring 1,2-epoxyphenylacetyl-CoA isomerase (oxepin-CoA forming), no gene assigned. MetaNetX MNXR103993.
- 2-oxepin-2(3H)-ylideneacetyl-CoA + 2 H2O + NADP+ -> 3-oxo-5,6-dehydrosuberyl-CoA + 2 H+ + NADPH in the default. Oxepin-CoA hydrolase/ 3-oxo-5,6-dehydrosuberyl-CoA semialdehyde dehydrogenase (NADP+), encoded by I6J27_03675. Rhea 34875, 34876; MetaNetX MNXR102240.
- 3-oxo-5,6-dehydrosuberyl-CoA + CoA -> 2,3-dehydroadipyl-CoA + Acetyl-CoA in the default. 3-oxo-5,6-dehydrosuberyl-CoA thiolase (EC 2.3.1.223), encoded by I6J27_03700. Rhea 34439, 34440; MetaNetX MNXR102241.
- 2,3-dehydroadipyl-CoA + H2O <-> (3S)-3-Hydroxyadipyl-CoA in the default. 2,3-dehydroadipyl-CoA hydratase (EC 4.2.1.17), encoded by I6J27_03695 or I6J27_03705. Rhea 34863, 34864; MetaNetX MNXR97357.
- (3S)-3-Hydroxyadipyl-CoA -> Hydrogen + 3-Oxoadipyl-CoA in the default. 3-hydroxyadipyl-CoA dehydrogenase, encoded by I6J27_03690 and I6J27_03705. MetaNetX MNXR100554.
- Hydrogen + O2 + Phenylacetyl-CoA -> 1,2-Dihydroxy-1,2-dihydrophenylacetyl-CoA in the default. Phenylacetyl-CoA oxygenase/reductase, encoded by I6J27_03710 and I6J27_03715 and I6J27_03720 and I6J27_03725 and I6J27_03730. MetaNetX MNXR102613.
- 1,2-Dihydroxy-1,2-dihydrophenylacetyl-CoA + CoA + 2 H2O -> (3S)-3-Hydroxyadipyl-CoA + Acetyl-CoA + Hydrogen + H+ in the default. 1,2-Dihydroxy-1,2-dihydrophenylacetyl-CoA Hydratase/Isomerase/Ketothiolase complex, encoded by I6J27_03675 and I6J27_03700. MetaNetX MNXR97429.
- H2O + Phenylacetyl-CoA -> CoA + H+ + Phenylacetic acid in the default. Phenylacetyl-CoA thioesterase, encoded by I6J27_03735.
- Phenethylamine (peamn_e) <-> Phenethylamine (peamn_p) in the default. Phenethylamine transport via diffusion (extracellular to periplasm), no gene assigned. Rhea 29743, 29744; MetaNetX MNXR102462.
- ATP + H2O + Phenethylamine -> ADP + H+ + Phenethylamine + Phosphate in the default. Phenyl ethylamine transport via ABC system  periplasm, encoded by I6J27_09275.
- Protoheme C34H30FeN4O4 (pheme_e) <-> Protoheme C34H30FeN4O4 (pheme_c) in the default. Heme transport, encoded by I6J27_02235 or I6J27_04340. MetaNetX MNXR102625.
- H+ (h_p) + Protoheme C34H30FeN4O4 (pheme_e) -> H+ (h_c) + Protoheme C34H30FeN4O4 (pheme_p) in the default. Heme ton dependend transport system  extracellular to periplasm, no gene assigned.
- ATP + H2O + Protoheme C34H30FeN4O4 -> ADP + H+ + Protoheme C34H30FeN4O4 + Phosphate in the default. Protoheme transport via ABC system  periplasm to cytosol, encoded by I6J27_02715 and I6J27_02720 and I6J27_02725.
- ATP + H2O + L-Phenylalanine -> ADP + H+ + L-Phenylalanine + Phosphate in the default. PHEabc, encoded by I6J27_08995 or I6J27_08990.
- Pimelate (pime_e) -> Pimelate (pime_c) in the default. PIMEtr, no gene assigned. MetaNetX MNXR102846.
- ATP + H2O + Phosphate -> ADP + H+ + 2 Phosphate in the default. Phosphate transport via ABC system (EC 3.6.3.27), encoded by I6J27_08875 or I6J27_13230 or I6J27_05310 or (I6J27_05295 and I6J27_05305) or (I6J27_05300 and I6J27_05305) or (I6J27_05295 and I6J27_05300 and I6J27_05305). Rhea 24440, 24441; MetaNetX MNXR102870.
- H+ (h_p) + Phosphate (pi_p) -> H+ (h_c) + Phosphate (pi_c) in the default. Phosphate reversible transport via symport (periplasm), no gene assigned. Rhea 29939, 29940; MetaNetX MNXR102872.
- H+ (h_e) + (R)-Pantothenate (pnto__R_e) -> H+ (h_c) + (R)-Pantothenate (pnto__R_c) in the default. Pantothenate reversible transport via proton symport, encoded by I6J27_12150. MetaNetX MNXR103053.
- H2O + Diphosphate -> H+ + 2 Phosphate in the default. Inorganic diphosphatase (EC 3.6.1.1), encoded by I6J27_11520 or I6J27_00985 or I6J27_04910. Rhea 24576, 24577; KEGG R00004; MetaNetX MNXR100808.
- Propanoyl phosphate (ppap_e) <-> Propanoyl phosphate (ppap_c) in the default. Propanoyl phosphate transport (transport mechanism unknown - evidence from biolog data), no gene assigned.
- Propionate (n-C3:0) (ppa_e) <-> Propionate (n-C3:0) (ppa_p) in the default. Propionate transport via diffusion, no gene assigned. MetaNetX MNXR103094.
- H+ (h_p) + Propionate (n-C3:0) (ppa_p) -> H+ (h_c) + Propionate (n-C3:0) (ppa_c) in the default. H+/Propionate symporter (periplasm), encoded by I6J27_12150. MetaNetX MNXR103092.
- Sodium (na1_p) + Propionate (n-C3:0) (ppa_p) -> Sodium (na1_c) + Propionate (n-C3:0) (ppa_c) in the default. Na+/Propionate symporter (periplasm), encoded by I6J27_10885 or I6J27_12150. MetaNetX MNXR103093.
- ATP + Phosphate -> ADP + Diphosphate in the default. Polyphosphate kinase, encoded by I6J27_11625.
- ATP + Diphosphate -> ADP + Inorganic triphosphate in the default. Polyphosphate kinase, encoded by I6J27_11625.
- 1.5 O2 + Protoporphyrinogen IX -> 3 H2O + Protoporphyrin in the default. Protoporphyrinogen oxidase (aerobic) (EC 1.3.3.4), encoded by I6J27_10690 or I6J27_00915. MetaNetX MNXR103128.
- Iron(II) mycobactin T + Protoporphyrin + 4 H+ -> Mycobactin T + Protoheme C34H30FeN4O4 in the default. FCLT2, encoded by I6J27_09675. MetaNetX MNXR99472.
- L-Prolinylglycine (progly_e) <-> L-Prolinylglycine (progly_p) in the default. L-Prolinylglycine transport via diffusion (extracellular to periplasm), no gene assigned. MetaNetX MNXR103191.
- ATP + H2O + L-Prolinylglycine -> ADP + H+ + Phosphate + L-Prolinylglycine in the default. L-Prolinylglycine (Pro-Gly) transport via ABC system (periplasm), encoded by (I6J27_01465 and I6J27_06485) or (I6J27_06475 and I6J27_06480). MetaNetX MNXR103190.
- H2O + L-Prolinylglycine -> Glycine + L-Proline in the default. Aminopeptidase (pro-gly), encoded by I6J27_07165. Rhea 28799, 28800; MetaNetX MNXR95829.
- ATP + H2O + Proline-histidine-glutamine tripeptide -> ADP + H+ + Phosphate + Proline-histidine-glutamine tripeptide in the default. Tripeptide Opp3 transport, no gene assigned.
- H2O + Proline-histidine-glutamine tripeptide -> L-Glutamate + L-Histidine + L-Proline + H+ in the default. Aminopeptidase, encoded by I6J27_08975.
- ATP + H2O + L-Proline -> ADP + H+ + Phosphate + L-Proline in the default. L-proline transport via ABC system, encoded by I6J27_08995 or I6J27_02800 or I6J27_08990 or (I6J27_04615 and I6J27_04620 and I6J27_04625 and I6J27_04630). Rhea 29815, 29816; MetaNetX MNXR103210.
- H+ (h_e) + L-Proline (pro__L_e) -> H+ (h_c) + L-Proline (pro__L_c) in the default. L proline reversible transport via proton symport, encoded by I6J27_10885. Rhea 28963, 28964; MetaNetX MNXR103211.
- Sodium (na1_e) + L-Proline (pro__L_e) -> Sodium (na1_c) + L-Proline (pro__L_c) in the default. Na+/Proline-L symporter, encoded by I6J27_10885. Rhea 28967, 28968; MetaNetX MNXR103197.
- L-Proline (pro__L_e) <-> L-Proline (pro__L_p) in the default. L-proline transport via diffusion (extracellular to periplasm), no gene assigned. MetaNetX MNXR103213.
- ATP + H2O + L-Proline -> ADP + H+ + Phosphate + L-Proline in the default. L-proline transport via ABC system (periplasm), encoded by I6J27_08220. Rhea 29815, 29816; MetaNetX MNXR103210.
- H+ (h_p) + L-Proline (pro__L_p) -> H+ (h_c) + L-Proline (pro__L_c) in the default. L-proline reversible transport via proton symport (periplasm), encoded by I6J27_03750. Rhea 28963, 28964; MetaNetX MNXR103211.
- Sodium (na1_p) + L-Proline (pro__L_p) -> Sodium (na1_c) + L-Proline (pro__L_c) in the default. Na+/Proline-L symporter (periplasm), encoded by I6J27_10885. Rhea 28967, 28968; MetaNetX MNXR103197.
- ATP + H2O + Putrescine -> ADP + H+ + Phosphate + Putrescine in the default. Putrescine transport via ABC system (EC 3.6.3.31), encoded by I6J27_08570 or I6J27_00885 or I6J27_01020 or I6J27_01835. Rhea 29995, 29996; MetaNetX MNXR103338.
- Putrescine (ptrc_e) <-> Putrescine (ptrc_p) in the default. Putrescine transport via diffusion (extracellular to periplasm), no gene assigned. MetaNetX MNXR103339.
- ATP + H2O + Putrescine -> ADP + H+ + Phosphate + Putrescine in the default. Putrescine transport via ABC system (periplasm) (EC 3.6.3.31), encoded by I6J27_02800 or I6J27_04750 or I6J27_05805. Rhea 29995, 29996; MetaNetX MNXR103338.
- H+ (h_p) + Putrescine (ptrc_p) -> H+ (h_c) + Putrescine (ptrc_c) in the default. Putrescine transport in via proton symport, encoded by I6J27_12760. Rhea 28891, 28892; MetaNetX MNXR103340.
- H+ + IDP + Phosphoenolpyruvate -> ITP + Pyruvate in the default. Pyruvate kinase(5) (EC 2.7.1.40), no gene assigned. KEGG R00724; MetaNetX MNXR103374.
- Pyruvate (pyr_e) <-> Pyruvate (pyr_p) in the default. Pyruvate transport via diffusion (extracellular to periplasm), no gene assigned. MetaNetX MNXR103384.
- H+ (h_p) + Pyruvate (pyr_p) -> H+ (h_c) + Pyruvate (pyr_c) in the default. Pyruvate reversible transport via proton symport (periplasm), encoded by I6J27_12150. MetaNetX MNXR103385.
- Sodium (na1_p) + Pyruvate (pyr_p) -> Sodium (na1_c) + Pyruvate (pyr_c) in the default. Pyruvate transport via sodium symport, encoded by I6J27_12150. MetaNetX MNXR103387.
- 2 O2 + Ubiquinol-8 -> 2 H+ + 2 Superoxide anion + Ubiquinone-8 in the default. Quinol monooxygenase (Ubiquinol-8), no gene assigned. Rhea 29175, 29176; MetaNetX MNXR103392.
- 2 H+ + 2 Superoxide anion -> Hydrogen peroxide + O2 in the default. Superoxide dismutase (EC 1.15.1.1), encoded by I6J27_04045. Rhea 20696, 20697; KEGG R00275; MetaNetX MNXR104498.
- H+ (h_e) + Raffinose (raffin_e) -> H+ (h_c) + Raffinose (raffin_c) in the default. Raffinose transport in via proton symport, no gene assigned. MetaNetX MNXR103416.
- H2O + Raffinose -> D-Fructose + Melibiose in the default. Raffinose hydrolyzing enzyme (EC 3.2.1.26), encoded by I6J27_00345. MetaNetX MNXR143330.
- H+ (h_p) + Melibiose (melib_c) -> H+ (h_c) + Melibiose (melib_p) in the default. Melibiose transport in via antiport (periplasm), encoded by I6J27_13420 or I6J27_01780. MetaNetX MNXR138588.
- H+ (h_p) + Salmochelin-S4-Fe-III (salchs4fe_e) -> H+ (h_c) + Salmochelin-S4-Fe-III (salchs4fe_p) in the default. Salmochelin S4 Fe III transport via ton system extracellular, no gene assigned. MetaNetX MNXR104258.
- ATP + H2O + Salmochelin-S4-Fe-III -> ADP + H+ + Phosphate + Salmochelin-S4-Fe-III in the default. Salmochelin S4 Fe III transport via ABC system periplasm, encoded by (I6J27_13430 and I6J27_13440) or (I6J27_13430 and I6J27_13440 and I6J27_04555). MetaNetX MNXR104256.
- Reduced FMN + 2 Salmochelin-S4-Fe-III -> 2 Fe2+ + FMN C17H19N4O9P + 2 Salmochelin-S4 in the default. Salmochelin S4 Fe III reduction Fe III unloading, no gene assigned. MetaNetX MNXR104254.
- ATP + H2O + Salmochelin-S4 -> ADP + H+ + Phosphate + Salmochelin-S4 in the default. Salmochelin S4 transport via ABC system periplasm, encoded by I6J27_09275 or I6J27_01695. MetaNetX MNXR104260.
- H+ (h_p) + Salmochelin-S4 (salchs4_p) -> H+ (h_c) + Salmochelin-S4 (salchs4_e) in the default. Salmochelin S4 transport secretion periplasm, no gene assigned. MetaNetX MNXR104261.
- Diacetyl + NADH + H+ -> S-acetoin + NAD+ in the default. SAOR, encoded by I6J27_06180.
- H+ (h_e) + D-Sorbitol (sbt__D_e) -> H+ (h_c) + D-Sorbitol (sbt__D_c) in the default. D sorbitol transport in via proton symport, no gene assigned. MetaNetX MNXR104291.
- ATP + H2O + Serine-glutamine-glycine tripeptide -> ADP + H+ + Phosphate + Serine-glutamine-glycine tripeptide in the default. Tripeptide transport, encoded by I6J27_06175.
- H2O + Serine-glutamine-glycine tripeptide -> L-Glutamate + Glycine + L-Serine + H+ in the default. Aminopeptidase, encoded by I6J27_08975.
- ATP + H2O + L-Serine -> ADP + H+ + Phosphate + L-Serine in the default. L-serine transport via ABC system, encoded by I6J27_08995 or I6J27_08990. MetaNetX MNXR104351.
- H+ (h_e) + L-Serine (ser__L_e) -> H+ (h_c) + L-Serine (ser__L_c) in the default. L serine reversible transport via proton symport, encoded by I6J27_12835. Rhea 28887, 28888; MetaNetX MNXR104352.
- L-Serine (ser__L_e) <-> L-Serine (ser__L_p) in the default. L-serine transport via diffusion (extracellular to periplasm), no gene assigned. Rhea 35031, 35032; MetaNetX MNXR104354.
- H+ (h_p) + L-Serine (ser__L_p) -> H+ (h_c) + L-Serine (ser__L_c) in the default. L-serine reversible transport via proton symport (periplasm), encoded by I6J27_08385 or I6J27_12340. Rhea 28887, 28888; MetaNetX MNXR104352.
- H+ (h_e) + Shikimate (skm_e) -> H+ (h_c) + Shikimate (skm_c) in the default. SKMt2, encoded by I6J27_03750. Rhea 28971, 28972; MetaNetX MNXR104393.
- Shikimate (skm_e) <-> Shikimate (skm_p) in the default. Shikimate transport via diffusion (extracellular to periplasm), no gene assigned. MetaNetX MNXR104394.
- H+ (h_p) + Shikimate (skm_p) -> H+ (h_c) + Shikimate (skm_c) in the default. Shikimate transport in via proton symport (periplasm), encoded by I6J27_03450 or I6J27_03750. Rhea 28971, 28972; MetaNetX MNXR104393.
- Fe2+ + Staphyloferrin B <-> Iron bound extracellular staphyloferrin B in the default. Staphyloferrin B Mediated Iron Acquisition, encoded by I6J27_13440.
- Sulfite (so3_e) <-> Sulfite (so3_p) in the default. Sulfite transport via diffusion (extracellular to periplasm), no gene assigned. MetaNetX MNXR104460.
- ATP + H2O + Sulfite -> ADP + H+ + Phosphate + Sulfite in the default. Sulfite transport via ABC system (periplasm), encoded by I6J27_01835 or I6J27_03790. MetaNetX MNXR104458.
- H+ (h_e) + Sulfate (so4_e) -> H+ (h_c) + Sulfate (so4_c) in the default. Sulfate transport in via proton symport, encoded by I6J27_02680. Rhea 28574, 28575; MetaNetX MNXR104466.
- H+ (h_e) + Succinate (succ_e) -> H+ (h_c) + Succinate (succ_c) in the default. Succinate transport via proton symport, encoded by I6J27_10610. MetaNetX MNXR104622.
- H+ (h_e) + Sucrose (sucr_e) -> H+ (h_c) + Sucrose (sucr_c) in the default. Sucrose transport in via proton symport, no gene assigned. MetaNetX MNXR104640.
- H2O + Sucrose -> D-Fructose + D-Glucose in the default. Sucrose hydrolyzing enzyme (EC 2.4.1.10, 2.4.1.4, 2.4.1.9, 3.2.1.10, 3.2.1.20, 3.2.1.26, 3.2.1.48), encoded by I6J27_00345. KEGG R00801, R06087; MetaNetX MNXR104638.
- Phosphoenolpyruvate + Sucrose -> Pyruvate + Sucrose 6-phosphate in the default. Sucrose transport via PEP:Pyr PTS, encoded by I6J27_00340 or (I6J27_08280 and I6J27_08295). MetaNetX MNXR104643.
- ATP + H2O + Sulfate -> ADP + H+ + Phosphate + Sulfate in the default. Sulfate transport via ABC system (EC 3.6.3.25), encoded by I6J27_01835 or I6J27_02800 or I6J27_03790. Rhea 10192, 10193; MetaNetX MNXR104655.
- Sulfur (s_e) <-> Sulfur (s_c) in the default. Sulfur diffusion, spontaneous (no gene). MetaNetX MNXR138845.
- 2 S-Adenosyl-L-methionine + Dethiobiotin + Sulfur -> Biotin + 2 5'-Deoxyadenosine + 2 L-Methionine in the default. DTBTST, encoded by I6J27_02750.
- H2O + Triacylglycerol hexadecanoate -> 1,2-Diacyl-sn-glycerol (dihexadecanoyl, n-C16:0) + H+ + Hexadecanoate (n-C16:0) in the default. Triacylglycerol lipase  extracellular hexadecanoate, encoded by I6J27_02705.
- 1,2-Diacyl-sn-glycerol (dihexadecanoyl, n-C16:0) + H2O -> 1 Acyl sn glycerol hexadecanoate + H+ + Hexadecanoate (n-C16:0) in the default. Diacyl sn glycerol lipase  extracellular hexadecanoate, encoded by I6J27_02705.
- 1 Acyl sn glycerol hexadecanoate + H2O -> Glycerol + H+ + Hexadecanoate (n-C16:0) in the default. Acylglycerol lipase  extracellular hexadecanoate, encoded by I6J27_02705.
- Hexadecanoate (n-C16:0) (hdca_e) -> Hexadecanoate (n-C16:0) (hdca_p) in the default. Hexadecanoate transport via facilitated irreversible diffusion (extracellular to periplasm), no gene assigned. Rhea 45256, 45257; MetaNetX MNXR99101.
- ATP + CoA + H+ + Hexadecanoate (n-C16:0) -> AMP + H+ + Palmitoyl-CoA (n-C16:0CoA) + Diphosphate in the default. Fatty-acid-CoA ligase (hexadecanoate transport via vectoral Co-A coupling), encoded by I6J27_01040 or I6J27_01055. Rhea 51716, 51717; MetaNetX MNXR99155.
- H2O + Triacylglycerol octadecanoate -> 1,2-Diacyl-sn-glycerol (dioctadecanoyl, n-C18:0) + H+ + Octadecanoate (n-C18:0) in the default. Triacylglycerol lipase  extracellular octadecanoate, encoded by I6J27_02705.
- 1,2-Diacyl-sn-glycerol (dioctadecanoyl, n-C18:0) + H2O -> 1 Acyl sn glycerol octadecanoate + H+ + Octadecanoate (n-C18:0) in the default. Diacyl sn glycerol lipase  extracellular octadecanoate, encoded by I6J27_02705.
- 1 Acyl sn glycerol octadecanoate + H2O -> Glycerol + H+ + Octadecanoate (n-C18:0) in the default. Acylglycerol lipase  extracellular octadecanoate, encoded by I6J27_02705.
- H2O + Triacylglycerol nC181d9 -> 1 2 Diacyl sn glycerol nC181d9 + H+ + Octadecenoate (n-C18:1) in the default. Triacylglycerol lipase  extracellular nC181d9, encoded by I6J27_02705.
- 1 2 Diacyl sn glycerol nC181d9 + H2O -> 1 Acyl sn glycerol nC181d9 + H+ + Octadecenoate (n-C18:1) in the default. Diacyl sn glycerol lipase  extracellular nC181d9, encoded by I6J27_02705.